N-(2-(4-bromocinnamylamino)ethyl)-5-isoquinolinesulfonamide
Bos taurus, Comparative Toxicogenomics Database, MeSH C063509

Interactions in context:
- N-(2-(4-bromocinnamylamino)ethyl)-5-isoquinolinesulfonamide inhibits the reaction [Colforsin results in increased expression of CXCR4 mRNA] (PMID 24784705)
- N-(2-(4-bromocinnamylamino)ethyl)-5-isoquinolinesulfonamide inhibits the reaction [[Testosterone co-treated with FSHB protein] results in increased expression of CYP19A1 mRNA] (PMID 16641147)
- N-(2-(4-bromocinnamylamino)ethyl)-5-isoquinolinesulfonamide inhibits the reaction [[Testosterone co-treated with FSHB protein] results in increased expression of FSHR mRNA] (PMID 16641147)
- N-(2-(4-bromocinnamylamino)ethyl)-5-isoquinolinesulfonamide inhibits the reaction [Quercetin results in increased phosphorylation of NOS3 protein] (PMID 22488414)
